Relations of Homo sapiens NACAD in Comparative Toxicogenomics Database, through Pathway Commons
Pathway Commons computed the links between genes from records about chemicals. Many just mean that two genes share a chemical or a treatment in the cited papers.

NACAD has its expression controlled by TGFB1 [PMID 30165855].
NACAD is affected by 17beta-estradiol [PMID 30165855]; FR900359 [PMID 37730182]; Vitamin E [PMID 19244175]; Zinc deficiency [PMID 18356318]; acrylamide [PMID 32763439]; aristolochic acid A [PMID 33212167]; benzo[a]pyrene [PMID 27901495]; doxorubicin [PMID 29803840]; ethylparaben [PMID 37690743]; temozolomide [PMID 31758290]; urethane [PMID 28818685]; valproic acid [PMID 23179753, 28001369, 29154799]; vorinostat [PMID 27188386].